Olfr891 (MGI:MGI:3030725)
GO-CAM causal activity model. Organism: Mus musculus.

Annotated activities:
- Or8c13 acts causally upstream of or within sensory perception of smell [PMID 14611657]
- Or8c13 acts causally upstream of or within G protein-coupled receptor signaling pathway [PMID 14611657]
- Or8c13 has olfactory receptor activity [PMID 14611657]
Other statements:
- Or8c13 (located in membrane) [PMID 14611657]